Relations of Homo sapiens SDHAF1 in Comparative Toxicogenomics Database, through Pathway Commons
This database curates links between chemicals and genes. Its gene-to-gene pairs are inferred by rule, often only because both genes are linked to the same chemical, so the cited papers may not show a direct effect.

SDHAF1 has its expression controlled by INS [PMID 28628672].
SDHAF1 is affected by (S)-colchicine [PMID 24211769]; 3-isobutyl-1-methyl-7H-xanthine [PMID 28628672]; adenine [PMID 24211769]; aflatoxin B1 [PMID 30157460]; benzo[a]pyrene [PMID 27901495]; benzo[e]pyrene [PMID 30157460]; bisphenol A [PMID 25047013, 30245210, 33296240]; bisphenol F [PMID 28628672]; cisplatin [PMID 24211769]; dexamethasone [PMID 28628672]; ethyl methanesulfonate [PMID 24211769]; etoposide [PMID 24211769]; formaldehyde [PMID 20655997]; indometacin [PMID 28628672]; leflunomide [PMID 28988120, 29427785]; methapyrilene [PMID 30157460]; methyl methanesulfonate [PMID 23649840, 24211769, 26011545]; methylparaben [PMID 31745603]; mitomycin C [PMID 24211769]; ozone [PMID 35430440]; urethane [PMID 28818685]; valproic acid [PMID 29154799].